Reaction: N-acetyl-beta-D-glucosamine (MNXM2138) + PD00266 (MNXM588826) = MONOMER0-2261 (MNXM570870)
Not balanced or not checked.
Compounds:
- N-acetyl-beta-D-glucosamine (MNXM2138; chebi:28009), C8H15NO6, charge 0, SMILES CC(=O)N[C@@H]1[C@@H](O)[C@H](O)[C@@H](CO)O[C@H]1O
- PD00266 (MNXM588826; seedM:cpd29454)
- MONOMER0-2261 (MNXM570870; seedM:cpd29374)

The same reaction in each source database:
- ModelSEED: N-Acetyl-beta-D-glucosamine + PD00266 = MONOMER0-2261

Names: RXN0-4661.c

Source identifiers: ModelSEED rxn28660
MetaNetX MNXR178430
